Relations of Homo sapiens CHST7 in Comparative Toxicogenomics Database, through Pathway Commons
Gene-to-gene relations here were derived automatically, often by joining two papers through a shared chemical. They need not mean that one gene acts on the other.

CHST7 is affected by 17beta-estradiol [PMID 17404688, 17982697]; 2,2',4,4'-Tetrabromodiphenyl ether [PMID 19095052]; CGP 52608 [PMID 28238834]; S-(1,2-dichlorovinyl)-L-cysteine [PMID 35811015]; all-trans-retinoic acid [PMID 21934132, 23724009, 33167477]; aristolochic acid A [PMID 33212167]; benzene [PMID 19162166]; benzo[a]pyrene [PMID 27901495]; butan-1-ol [PMID 29432896]; calcitriol [PMID 16002434]; dicrotophos [PMID 28302478]; ethyl methanesulfonate [PMID 23649840]; formaldehyde [PMID 23649840]; lipopolysaccharide [PMID 35811015]; menadione [PMID 20044591]; parathion [PMID 17982697]; progesterone [PMID 17404688, 20864642]; temozolomide [PMID 31758290]; urethane [PMID 28818685]; valproic acid [PMID 29154799].
CHST7 is in a complex with RORA.